A biochemical reaction

## Equation
1-Aminocyclopropane-1-carboxylate + H2O <=> 2-Oxobutanoate + Ammonia

## Compounds
* H2O (C00001, H2O)
* Ammonia (C00014, NH3)
* 2-Oxobutanoate (C00109, C4H6O3)
* 1-Aminocyclopropane-1-carboxylate (C01234, C4H7NO2)

## Substrate-product pairs
* 2-Oxobutanoate / 1-Aminocyclopropane-1-carboxylate (RC00419)

## Pathways
* Cysteine and methionine metabolism (map00270)
* Metabolic pathways (map01100)

This reaction is 1-aminocyclopropane-1-carboxylate aminohydrolase (isomerizing).
KEGG reaction R00997
Also called: 1-aminocyclopropane-1-carboxylate endolyase (deaminating)

## Enzymes
* 4.1.99.5 aldehyde oxygenase (deformylating) (EC 3.5.99.7)

## Orthologs
* 1-aminocyclopropane-1-carboxylate deaminase (K01505)

## Comment
* multi-step reaction

## Cross-references
* RHEA: 16936
